# gallate:oxygen 4,5-oxidoreductase (decyclizing)
KEGG reaction R03550

## Equation
Gallate + Oxygen <=> (1E,3E)-4-Hydroxybuta-1,3-diene-1,2,4-tricarboxylate

## Compounds
* Oxygen (C00007, O2)
* Gallate (C01424, C7H6O5)
* (1E,3E)-4-Hydroxybuta-1,3-diene-1,2,4-tricarboxylate (C04324, C7H6O7)

## Substrate-product pairs
* Gallate / (1E,3E)-4-Hydroxybuta-1,3-diene-1,2,4-tricarboxylate (RC00535)

## Enzymes
* gallate dioxygenase (EC 1.13.11.57)
* protocatechuate 4,5-dioxygenase (EC 1.13.11.8)

## Orthologs
* gallate dioxygenase (desB, galA, K04099)
* protocatechuate 4,5-dioxygenase, alpha chain (ligA, K04100)
* protocatechuate 4,5-dioxygenase, beta chain (ligB, K04101)

## Cross-references
* RHEA: 28930
